RASSF7 (Ras association (RalGDS/AF-6) domain family (N-terminal) member 7)
Signalling relations curated in SPIKE. Organism: Homo sapiens.

- Interacts with: ARAF (Y2H) [PMID 12620389]; RASSF1 [PMID 11857081]; RASA1 [PMID 9219684]; RASSF5 (IP) [PMID 9488663]; TSC1 (Y2H) [PMID 17355907]; BRAP [PMID 14724641]; EEF1A1 (Y2H) [PMID 18624398]; DISC1 (Y2H) [PMID 12812986, 17145710]; ZHX2 (Y2H) [PMID 8670882]; RGL1 [PMID 10545207]; DNAJB1 (Y2H) [PMID 18624398]; PLCE1 (Y2H) [PMID 16169070]; PIK3CG [PMID 11136978]